(3S)-diazinane-3-carboxylate biosynthesis

Organisms with evidence: Kutzneria sp. 744
Source: MetaCyc
The source copy stores no step order; order and directions below are inferred from shared metabolites.

Steps:
1. L-ornithine + NAD(P)H + oxygen => N5-hydroxy-L-ornithine + NAD(P)+ + H2O (EC 1.14.13.196; RXN-13783)
   enzyme: ornithine N-hydroxylase [Kutzneria sp. 744], encoded by ktzI (A8CF85); cofactors: FAD
2. N5-hydroxy-L-ornithine => (3S)-diazinane-3-carboxylate + H2O + H+ (EC 4.8.1.1; RXN-22541)
   enzyme: L-piperazate synthase, gene not recorded

Genes (1): ktzI

Identifier: PWY-8299
Synonyms: L-piperazate biosynthesis
Pathway class: Nitrogen-Containing Secondary Compound Biosynthesis
Expected taxonomic range: Actinobacteria
